DMRT2 (Homo sapiens): relations recorded in Comparative Toxicogenomics Database

DMRT2 is affected by 15-acetyldeoxynivalenol [PMID 23792671]; S-(1,2-dichlorovinyl)-L-cysteine [PMID 35811015]; Tungsten carbide [PMID 20105288]; aflatoxin B1 [PMID 27153756]; arsenite(3-) [PMID 23974009]; butanal [PMID 26079696]; cobalt atom [PMID 20105288]; cobalt dichloride [PMID 20105288]; fonofos [PMID 22847954]; lipopolysaccharide [PMID 35811015]; methylarsonous acid [PMID 24625837]; parathion [PMID 22847954]; sodium arsenite [PMID 28595984, 34032870]; terbufos [PMID 22847954].